Signed signalling graph, receptors to effectors. Organism: Homo sapiens.

- metformin activates (+) PRKAG2
- metformin inhibits (-) MTOR
- KL inhibits (-) IRS1; INSR
- INS activates (+) INSR
- INSR activates (+) IRS1
- IRS1 (any of IRS1, IRS4, IRS2) activates (+) PIK3R5
- TP53 activates (+) SESN3
- SESN3 (any of SESN3, SESN1, SESN2) activates (+) PRKAG2
- ADIPOQ activates (+) ADIPOR1
- ADIPOR1 (any of ADIPOR1, ADIPOR2) activates (+) APPL1
- APPL1 activates (+) calcium atom
- calcium atom activates (+) CAMKK2
- CAMKK2 (any of CAMKK2, CAMKK1) activates (+) PRKAG2; CAMK4
- CAMK4 activates (+) PPARGC1A
- PPARGC1A activates (+) Biological rhythms
- resveratrol activates (+) SIRT1
- sirolimus activates (+) MTOR
- adenosine 5'-monophosphate activates (+) STK11
- STK11 activates (+) PRKAG2
- PRKAG2 (any of PRKAG2, PRKAG3, PRKAA1, PRKAA2, PRKAB1, PRKAB2, PRKAG1) activates (+) FOXO1; TSC2 TSC1; NAD(+)
- PRKAG2 (any of PRKAG2, PRKAG3, PRKAA1, PRKAA2, PRKAB1, PRKAB2, PRKAG1) inhibits (-) MTOR
- NAD(+) activates (+) SIRT1
- SIRT1 activates (+) FOXO1; PPARGC1A
- SIRT1 inhibits (-) BAX; TP53; NFKB1; PPARG
- PPARG activates (+) Biological rhythms
- NFKB1 (any of NFKB1, RELA) activates (+) Apoptosis / Host-virus interaction
- TP53 activates (+) Biological rhythms
- BAX activates (+) Apoptosis
- KL inhibits (-) IGF1R
- IGF1 activates (+) IGF1R
- IGF1R activates (+) HRAS
- HRAS (any of HRAS, KRAS, NRAS) activates (+) PIK3R5
- PIK3R5 (any of PIK3R5, PIK3CA, PIK3CB, PIK3CD, PIK3CG, PIK3R1, PIK3R2, PIK3R3) activates (+) 1-phosphatidyl-1D-myo-inositol 3,4,5-trisphosphate
- 1-phosphatidyl-1D-myo-inositol 3,4,5-trisphosphate activates (+) AKT3
- AKT3 (any of AKT3, AKT1, AKT2) activates (+) ADCY1; MTOR
- AKT3 (any of AKT3, AKT1, AKT2) inhibits (-) FOXO1; TSC2 TSC1
- TSC2 TSC1 inhibits (-) RHEB
- RHEB activates (+) MTOR
- MTOR (any of MTOR, RPTOR, AKT1S1) activates (+) RPS6KB1
- MTOR (any of MTOR, RPTOR, AKT1S1) inhibits (-) EIF4EBP1; ULK3 RB1CC1 ATG13 ATG101
- ULK3 RB1CC1 ATG13 ATG101 (any of ULK3, ULK1, ULK2, RB1CC1, ATG13, ATG101) activates (+) Autophagy
- EIF4EBP1 inhibits (-) EIF4E
- EIF4E (any of EIF4E, EIF4E1B, EIF4E2) activates (+) Translation regulation
- RPS6KB1 (any of RPS6KB1, RPS6KB2) activates (+) Translation regulation
- ADCY1 (any of ADCY1, ADCY2, ADCY3, ADCY5, ADCY6, ADCY7, ADCY8, ADCY9, ADCY4) activates (+) 3',5'-cyclic AMP
- 3',5'-cyclic AMP activates (+) PRKACA
- PRKACA (any of PRKACA, PRKACB, PRKACG) activates (+) EHMT2
- PRKACA (any of PRKACA, PRKACB, PRKACG) inhibits (-) FOXO1
- FOXO1 (any of FOXO1, FOXO3) activates (+) SOD2; CAT; ATG5
- ATG5 activates (+) Autophagy
- CAT activates (+) Detoxification

Genes (84): ADCY1, ADCY2, ADCY3, ADCY4, ADCY5, ADCY6, ADCY7, ADCY8, ADCY9, ADIPOQ, ADIPOR1, ADIPOR2, AKT1, AKT1S1, AKT2, AKT3, APPL1, ATG101, ATG13, ATG5, BAX, CAMK4, CAMKK1, CAMKK2, CAT, EHMT1, EHMT2, EIF4E, EIF4E1B, EIF4E2, EIF4EBP1, FOXO1, FOXO3, HRAS, IGF1, IGF1R, INS, INSR, IRS1, IRS2, IRS4, KL, KRAS, MTOR, NFKB1, NRAS, PIK3CA, PIK3CB, PIK3CD, PIK3CG, PIK3R1, PIK3R2, PIK3R3, PIK3R5, PPARG, PPARGC1A, PRKAA1, PRKAA2, PRKAB1, PRKAB2, PRKACA, PRKACB, PRKACG, PRKAG1, PRKAG2, PRKAG3, RB1CC1, RELA, RHEB, RPS6KB1, RPS6KB2, RPTOR, SESN1, SESN2, SESN3, SIRT1, SOD2, STK11, TP53, TSC1, TSC2, ULK1, ULK2, ULK3

Pathway: Longevity regulating pathway - mammal